Pathway: 7,8-dihydroneopterin triphosphate biosynthesis
Organism: Bacteroides thetaiotaomicron (strain ATCC 29148 / DSM 2079 / JCM 5827 / CCUG 10774 / NCTC 10582 / VPI-5482 / E50)

Class: Cofactor biosynthesis

Sub-pathway: 7,8-dihydroneopterin triphosphate from GTP
Step 1 of 1: GTP cyclohydrolase 1, gene folE (BT_3931), UniProt Q8A0U0, EC 3.5.4.16
  GTP + H2O = 7,8-dihydroneopterin 3'-triphosphate + formate + H(+) [RHEA:17473]
  Evidence for the pathway: by sequence model
